Candidate Homo sapiens genes, from OCR of the figure and alias matching: IGFALS, CCL16

Caption: Differences in the metabolic pathway for Phenylalanine, tyrosine, and tryptophan biosynthesis (A), Valine, leucine, and isoleucine biosynthesis (B), and Biotin metabolism (C) between the mucosa-associated microbiota in the small and large intestines. Red font indicates that the abundance of this KO genes is higher in the large intestine compared with the small intestine.
Paper: Unveiling the Biogeography and Potential Functions of the Intestinal Digesta- and Mucosa-Associated Microbiome of Donkeys. Ruiyang Zhang, et al. Front Microbiol. 2020;11:596882. PMC7793809, FIGURE 7
Pathway figure: Differences in the metabolic pathway for Phenylalanine, tyrosine, and tryptophan biosynthesis (A), Valine, leucine, and isoleucine biosynthesis (B), and Biotin metabolism (C) between the mucosa-associated microbiota in the small and large intestines
